Reaction: (6S)-5,6,7,8-tetrahydrofolate (MNXM1103936) + 6 L-glutamate (MNXM741173) = THF-hexaglutamate (MNXM165176)
Not balanced or not checked.

The same reaction in each source database:
- BiGG: 6 L-Glutamate + 5,6,7,8-Tetrahydrofolate = THF-hexaglutamate

Names: Gamma-glutamyl hydrolase; folate gamma-glutamyl hydrolase
EC numbers: 3.4.19.9 (folate gamma-glutamyl hydrolase)
Source identifiers: BiGG r1383
MetaNetX MNXR105465
